Ferroptosis defense pathways
Targeting ferroptosis as a vulnerability in pulmonary diseases. Li Yang, et al. Cell Death Dis. 2022 Jul;13(7):649. PMC9315842, F2

The related genes are marked in a blue box. The GSH pathway contains GSH synthesis (GCLC, trans-sulfuration pathway), Glu exporter (System Xc-), and GSH reduction (GPX4). The mevalonate pathway is mainly involved in FSP1-mediated CoQ reduction. BH4 pathway contains GCH1-mediated BH2 synthesis and DHFR-stimulated conversion of BH2 to BH4. DHODH is functional in the mitochondrion.

Automatic matches of the figure's words to Homo sapiens gene names (unchecked): GCLC, GPX4, GCH1, DHFR, DHODH
